# ATG16L1
Type: protein
Organism: Homo sapiens
Identifier: Q676U5-2
Protein name: Autophagy-related protein 16-1

Curated causal relations that act on it:
- PKA (protein family: PRKACA, PRKACG, PRKACB) destabilizes ATG16L1 by phosphorylation at Ser268 (SRAATRRsVSSFPVP).
  Evidence (PMID 31580256; in vitro): PKA phosphorylates ATG16L1α at Ser268 and ATG16L1β at Ser269, driving phosphorylation-dependent degradation of ATG16L1 protein.